3,4,5,3',4'-pentachlorobiphenyl
Phalacrocorax carbo, Comparative Toxicogenomics Database, MeSH C023035

3,4,5,3',4'-pentachlorobiphenyl results in increased expression of mRNA:
- CYP1A4, CYP1A5 (PMID 16679348)
